Internal and external immune responses of S
Antimicrobial peptides and cell processes tracking endosymbiont dynamics. Florent Masson, et al. Philos Trans R Soc Lond B Biol Sci. 2016 May 26;371(1695):20150298. PMC4874395, F1

Internal and external immune responses of S. oryzae bacteriocytes. The internal immune response (solid arrows) consists of the intracellular activity of ColA on endosymbionts. Endosymbiont density is sensed by a still unknown mechanism, and ColA is produced accordingly, which ensures bacterial intracellular seclusion. The external immune response (dotted arrows) consists of the induction of AMP coding gene expression, including colA expression, after recognition of exogenous bacteria. This response is likely to involve an IMD-like pathway. In case of an infection, both responses coexist and do not seem to interfere with each other.
